Candidate Homo sapiens genes, from OCR of the figure and alias matching: INPP5E

Caption: Proposed biosynthetic pathway involving oxidative rearrangement of the diazo intermediate to afford the pyridazine ring of azamerone
Paper: Heteroatom–Heteroatom Bond Formation in Natural Product Biosynthesis. Abraham J. Waldman, et al. Chem Rev. ;117(8):5784-5863. PMC5534343, SF47
Pathway figure: Proposed biosynthetic pathway involving oxidative rearrangement of the diazo intermediate to afford the pyridazine ring of azamerone
